MNXR198462: reaction in the MetaNetX namespace

Reaction: cyclic ADP-beta-D-ribose + H2O = 2 H(+) + 1-(5-phospho-beta-D-ribosyl)-5'-AMP
Mass and charge balanced.
Compounds:
- cyclic ADP-beta-D-ribose (MNXM1372145; chebi:73672), C15H19N5O13P2, charge -2, SMILES N=C1C2=C3N=CN1[C@@H]1O[C@H](COP(=O)([O-])OP(=O)([O-])OC[C@H]4O[C@H]([C@H](O)[C@@H]4O)N3C=N2)[C@@H](O)[C@H]1O
- H2O (WATER; mnx:WATER), H2O, charge 0, SMILES [H]O[H]
- H(+) (MNXM1; mnx:PROTON), H, charge 1, SMILES [H+]
- 1-(5-phospho-beta-D-ribosyl)-5'-AMP (MNXM729422; chebi:59457), C15H19N5O14P2, charge -4, SMILES N=C1C2=C(N=CN1[C@@H]1O[C@H](COP(=O)([O-])[O-])[C@@H](O)[C@H]1O)N([C@@H]1O[C@H](COP(=O)([O-])[O-])[C@@H](O)[C@H]1O)C=N2

The same reaction in each source database:
- ModelSEED rxn47816: H2O + N1-(beta-D-ribosyl)adenosine 5'(P1),5''(P2)-cyclic diphosphate = 3 H+ + Phosphoribosyl-AMP
